Pathway figure: The Hexosamine biosynthetic pathway leads to the formation of UDP-GlcNAc, which is the donor substrate used by OGT to form the O-GlcNAc modification, which is in turn processed within the conserved active site pocket found in human OGA and homologs
Paper: Metabolism of Vertebrate Amino Sugars with N-Glycolyl Groups. Matthew S. Macauley, et al. J Biol Chem. 2012 Aug 17;287(34):28882-28897. PMC3436527, F1

Caption: The Hexosamine biosynthetic pathway leads to the formation of UDP-GlcNAc, which is the donor substrate used by OGT to form the O-GlcNAc modification, which is in turn processed within the conserved active site pocket found in human OGA and homologs. A, O-GlcNAc consists of serine and threonine residues modified with a single β-O-linked N-acetylglucosamine (GlcNAc) residue. Installation of O-GlcNAc is catalyzed by OGT, which uses UDP-GlcNAc as a substrate. Removal of O-GlcNAc from modified proteins is catalyzed by OGA. UDP-GlcNAc is made from the hexosamine biosynthetic pathway (box). GlcNAc can be salvaged by phosphorylation to generate the HBSP intermediate GlcNAc-6-P. UDP-GlcNAc is also used for the biosynthesis of CMP-Neu5Ac and UDP-GalNAc. B and C, a conserved active site pocket is present around the 2-acetamido substituent in all GH84 family members. B, structure of BtGH84 with NAG-thiazoline bound in its active site (Protein Data Bank code 2CHN). Highlighted are residues that line the active site including the pocket formed beneath the 2′-methyl group of NAG-thiazoline. C, sequence alignment of several GH84 family members. Residues in boldface are those that line the active site pocket. Note that Asp-242, Phe-240, Thr-310, and Val-314 are not noted in B because they are either out of plane (into the page) or obscured.
